VPS17, Vps17p (Saccharomyces cerevisiae S288c)
==============================================

Lipid-related gene in the LIPID MAPS Proteome Database (LMP007163). Gene ID 854300. UniProt P32913.

Synonyms: PEP21; VPT3
GO function: phosphatidylinositol-3-phosphate binding (IDA)
GO process: protein transport (IEA); retrograde transport, endosome to Golgi (IPI)
GO component: endosome (IPI); retromer complex (IMP); retromer complex, outer shell (IPI)
Domains: Phox homologous domain; Retromer_complex_Vps17; Vps5 C-terminal